One subsystem of OptFlux repository model iSR432, a genome-scale metabolic model of an organism that the file does not name: 2 reactions.

reaction | equation | compartment | EC | gene rule | PMID
carboxylicaciddissociation | CO2 + H2O ⇌ Carbonic acid | cytosol | 4.2.1.1 | - | -
carboxylicaciddissociation | H+ + Bicarbonate ⇌ Carbonic acid | cytosol | - | - | -

Subsystem: Miscellaneous